MNXR201232: N-(sulfonatooxy)alkenimidothioic acid sulfate-lyase (epithionitrile-forming)

Reaction: a (Z)-N-(sulfonatooxy)alkenimidothioate = an epithionitrile + sulfate
Not balanced or not checked.
Compounds:
- a (Z)-N-(sulfonatooxy)alkenimidothioate (MNXM1561014; chebi:183084), C3H3NO4S2*, charge -2, SMILES C=C[*]/C([S-])=N/OS(=O)(=O)[O-]
- an epithionitrile (MNXM1561015; chebi:183085), C3H3NS*, charge 0, SMILES N#C[*]C1CS1
- sulfate (MNXM58; chebi:16189), O4S, charge -2, SMILES O=S(=O)([O-])[O-]
EC numbers: 4.8.1.6 (N-(sulfonatooxy)alkenimidothioic acid sulfate-lyase (epithionitrile-forming))

The same reaction in each source database:
- Rhea 69228: a (Z)-N-(sulfonatooxy)alkenimidothioate = an epithionitrile + sulfate
